Vasculature, shoot apex
Zea_mays, GreenCells

Tissue: shoot apex

Published markers (2):
- Zm00001d030310:  -; https://doi.org/10.1073%2Fpnas.2018788117
- Zm00001d015737:  -; https://doi.org/10.1073%2Fpnas.2018788117
